Reaction: UDP (MNXM1102128) + galactofuranosyl-glucosyl-O-acetyl-rhamanosyl-N-acetylglucosamyl-undecaprenyl diphosphate (MNXM1371919) + H(+) (MNXM1) = UDP-alpha-D-galactofuranose (MNXM1102185) + glucosyl-O-acetyl-rhamanosyl-N-acetylglucosamyl-undecaprenyl diphosphate (MNXM1371931)
Mass and charge balanced.

The same reaction in each source database:
- ModelSEED: UDP-D-galacto-1,4-furanose + glucosyl-O-acetyl-rhamanosyl-N-acetylglucosamyl-undecaprenyl diphosphate = UDP + galactofuranosyl-glucosyl-O-acetyl-rhamanosyl-N-acetylglucosamyl-undecaprenyl diphosphate

Names: galactofuranosyltransferase (LPS O16 antigen biosynthesis); O16GALFT

Source identifiers: ModelSEED rxn09027
MetaNetX MNXR197728
